SynGO synapse annotation of Mapk3
Organism: Mus musculus
Type: Gene Ontology causal activity model
Rationale: Figure 3: Tetanic stimulation of neocortical inputs to saggital slices of nucleus accumbens produced significantly larger LTP in ERK1 mutant mice. Theta-burst stimulation delivered to Schaffer collateral/commissural inputs to CA1 produced significantly less LTP in knockouts, compared to wild-type controls, while tetanic stimulation produced equal magnitude LTP in both ERK1-/- and ERK1+/+ slices. The authors show enhanced ERK2 Signaling in ERK1 mutant brains revealing an unexpected complexity of ERK-dependent signaling in the brain and a critical regulatory role for ERK1 in the long-term adaptive changes underlying striatum-dependent behavioral plasticity and drug addiction.. Experimental description: M&M: All ERK1 mutant and wild-type mice used for behavioral analysis were generated as F2 littermates of a strain backcrossed in C57BL/6 background for one generatio

Annotated activities:
1. activity of Mapk3 [field potential recording, knockout: PMID 12062026]
   part of: modulation of chemical synaptic transmission (occurs in glutamatergic synapse (part of striatum)) [PMID 12062026]

Gene products: Mapk3